Pathway: 7-cyano-7-deazaguanine biosynthesis
Organism: Burkholderia orbicola (strain AU 1054)

Class: Purine metabolism

Member: 7-cyano-7-deazaguanine synthase, gene queC (Bcen_2505), UniProt Q1BSK1, EC 6.3.4.20
  7-carboxy-7-carbaguanine + NH4(+) + 2 ATP => 7-cyano-7-carbaguanine + 2 AMP + 2 diphosphate + 2 H(+) [RHEA:27982]
  7-carboxy-7-carbaguanine + ATP + H(+) => 7-carboxyadenylyl-7-carbaguanine + diphosphate [RHEA:85175]
  7-carboxyadenylyl-7-carbaguanine + NH4(+) => 7-amido-7-carbaguanine + AMP + 2 H(+) [RHEA:85179]
  7-amido-7-carbaguanine + ATP => 7-iminomethyladenylyl-7-carbaguanine + diphosphate [RHEA:85183]
  7-iminomethyladenylyl-7-carbaguanine => 7-cyano-7-carbaguanine + AMP + H(+) [RHEA:85187]
  Cofactors: Zn(2+)
  Evidence for the pathway: by sequence model
